# TRMT112
Organism: Homo sapiens
Identifier: Q9UI30
Protein name: Multifunctional methyltransferase subunit TRM112-like protein

Regulation collected from pathway and interaction resources:
Binding partners, no direction known: ALKBH8 [HINT, IntAct, Lit-BM-17; PMID 20123966, 20308323, 34948388]; BUD23 [HINT, HuRI, IntAct; PMID 25851604, 29875412, 33961781, 34948388, 36321656, 32296183]; HEMK2 [HINT, IntAct, SPIKE; PMID 18539146, 25851604, 31061526, 31636962, 34948388]; METTL5 [HINT, HuRI, IntAct; PMID 31328227, 34948388, 32296183]; THUMPD3 [HINT, HuRI, IntAct; PMID 33961781, 34948388, 32296183]; TRMT11 [HINT, IntAct; PMID 33961781, 34948388]

Intercellular roles and location: intracellular